The Calcimycin or A23187 Carrier-type Ionophore (Calcimycin) Family (TC 2.B.11)

Transporter Classification Database family. Class 2: Electrochemical Potential-driven Transporters; subclass 2.B: Nonribosomally synthesized porters.

A23187 or calcimycin is a mobile ion-carrier that forms stable complexes with divalent cations. A23187 is also known as Calcimycin, Calcium Ionophore, Antibiotic A23187 and Calcium Ionophore A23187. It is produced during fermentation of Streptomyces chartreusensis. It complexes and transports Mn2+ > Ca2+ > Mg2+ >>Sr2+ > Ba2+. It is used to increase intracellular Ca2+ (Stern 1977).